filgotinib
Type: synthetic organic, approved drug

Targets:
1. Janus kinase 1 [JAK1] (inhibitor, inhibition; pIC50 8.0; human; PMID 24006460)
2. Janus kinase 1 [JAK1] (inhibitor, inhibition, selective; pIC50 6.4; human; PMID 24417533)
3. Janus kinase 2 [JAK2] (inhibitor, inhibition; pIC50 7.5; human; PMID 24006460)
4. Janus kinase 2 [JAK2] (inhibitor, inhibition; pIC50 5.6; human; PMID 24417533)
5. Janus kinase 3 [JAK3] (inhibitor, inhibition; pIC50 6.5; human; PMID 24006460)
6. tyrosine kinase 2 [TYK2] (inhibitor, inhibition; pIC50 5.6; human; PMID 24417533)
7. tyrosine kinase 2 [TYK2] (inhibitor, inhibition; pIC50 6.9; human; PMID 24006460)